Pathway figure: Therapeutic implications of transmitophagy
Paper: Transmitophagy in the heart: An overview of molecular mechanisms and implications for pathophysiology. Joshua Kramer, et al. Acta Pharm Sin B. 2026 Jan;16(1). PMC12828082, F7
Text mining of the figure suggests these Homo sapiens genes: OMA1, MERTK, MYO10

Caption: Therapeutic implications of transmitophagy. Graphical summary of potential therapeutic interventions targeting transmitophagy via exophers, migrasomes, and tunneling nanotubes (TNTs). Exopher pathway: damaged mitochondria are packaged into large vesicular exophers and cleared by MerTK-expressing macrophages. Potential therapeutic modulation includes MerTK activation of transmitophagy, complemented by healthy mitochondrial transplantation and mitochondria-targeted antioxidants (SkQ1, MitoQ) to improve mitochondrial quality. Another strategy is to increase macrophages that can scavenge damaged mitochondria from cardiomyocytes. Migrasome pathway: mitochondrial fragments are extruded along retraction fibers into TSPAN4-positive migrasomes, where they undergo mitocytosis and are degraded by neighboring cells. Potential targeting includes TSPAN4 activators to increase migrasome biogenesis, and complemented by low-intensity pulsed ultrasound (LIPUS) to increase mitocytosis. TNT pathway: F-actin–based TNTs, regulated by Myo10, Miro1, and actin polymerization dynamics, mediate direct transfer of mitochondria between cardiomyocytes and/or recipient macrophages or fibroblasts. Potential therapeutic targets include augmentation of Myo10/M-sec and Miro1. Figure generated in BioRender
